LALBA (Homo sapiens): relations recorded in Recon X
These relations were computed from reaction records, so a cited paper may support only one of the underlying steps.

LALBA catalyses a step that follows the step catalysed by SLC2A1 [PMID 806951, 10759149, 11419947, 11947697, 15384581]; SLC35A2 [PMID 8889805, 9010752, 9399569, 9562625, 11419947, 11784306].
LALBA catalyses a step that precedes the step catalysed by ENTPD4 [PMID 9556635, 10393803, 10858452, 11419947].
LALBA controls consumption of D-glucopyranose [PMID 11419947, 11947697]; UDP-D-galactose(2-) [PMID 11419947].
LALBA controls production of UDP(3-) [PMID 806951, 11419947, 11947697]; lactose [PMID 806951, 11419947, 11947697].
LALBA is in a complex with B4GALT1.